Candidate Homo sapiens genes, from OCR of the figure and alias matching: HRH4, HRH2, KCNJ4, TNFSF11, HDC, HECA, IL6, IL18, SPACA9, SPG21, MMP3, MMP13

Caption: Histamine-mediated pathways linking gut dysbiosis to joint pathology in RA. Gut dysbiosis in RA, including overgrowth of Lactobacillus and Proteobacteria, increases histamine via microbial HDC, while SCFAs promote its release by activating MCs and basophils. Histamine enhances synovial inflammation through H4R-induced LTB4 production and neutrophil recruitment, and H2R-mediated IL-18 upregulation. In cartilage, H1R signaling increases PGE2 and induces MMP-3/13, driving ECM degradation and chondrocyte inflammation. Histamine also promotes osteoclastogenesis by upregulating RANKL in FLSs and immune cells, and modulates bone metabolism via H1R, H2R, and H4R, with IL-6/IL-18 further amplifying H4R expression under inflammatory conditions (Tables S1–S3). Created with BioGDP.com [33]
Paper: A Potential Central Hub of Histamine in the Microbiota–Gut–Joint Axis in Rheumatoid Arthritis: Mechanisms and Translational Implications. Yiqing Kong, et al. Int J Mol Sci. 2026 Mar;27(5). PMC12984847, F4
Pathway figure: Histamine-mediated pathways linking gut dysbiosis to joint pathology in RA
